Regulon: T-box(Trp) regulon
Species: Bacillus licheniformis DSM 13
Database: RegPrecise 3
Biological process: Amino acid metabolism
Effector: Trp-tRNA
Regulator family: RF00230
Regulog: T-box(Trp) - Bacillales
Regulator type: RNA regulatory element
Size: 3 genes in 2 operons
Method: comparative genomics reconstruction; positions are relative to the first gene's start codon

Regulated operons:
Operon trpS
  Element: ATAACATGCGATGAA... at -275 (score 136.9)
  trpS (BLi01231): Tryptophanyl-tRNA synthetase (EC 6.1.1.2)
Operon rtpA-ycbK
  Element: AAACGATATTGAAGA... at -357 (score 123.4)
  rtpA (BLi00308): Anti-TRAP regulator
  ycbK (BLi00309): Permeases of the drug/metabolite transporter (DMT) superfamily
